Organism: Coptis japonica (Japanese goldthread)

Member: Triosephosphate isomerase, cytosolic, UniProt P21820, EC 5.3.1.1
  D-glyceraldehyde 3-phosphate = dihydroxyacetone phosphate [RHEA:18585]
  Location: Cytoplasm

Pathway: gluconeogenesis (carbohydrate biosynthesis) in Coptis japonica (Japanese goldthread).
